plasminogen activator Pla
EC 3.4.23.48
Class: Hydrolases > Acting on peptide bonds (peptidases) > Aspartic endopeptidases

Reaction:
* Converts human Glu-plasminogen to plasmin by cleaving the Arg560!Val peptide bond that is also hydrolysed by the mammalian u-plasminogen activator and t-plasminogen activator. Also cleaves arginyl bonds in other proteins

Comment:
* In peptidase family A26. From the bacterium Yersinia pestis that causes plague.

Orthologs:
* plasminogen activator (pla, K08566)

History:
* EC 3.4.23.48 created 2003

References:
* Kukkonen M et al. Protein regions important for plasminogen activation and inactivation of alpha2-antiplasmin in the surface protease Pla of Yersinia pestis. Mol Microbiol 40:1097-111 (2001) PMID:11401715
